PRICKLEs (prickle homologs)
Signalling relations curated in SPIKE. Organism: Homo sapiens.
These genes Encodes nuclear receptors that may be a negative regulators of the Wnt/beta-catenin signaling pathway

Family with members: PRICKLE1, PRICKLE2, PRICKLE4, PRICKLE3
Downstream: PRICKLEs inhibits (-) DVL by physical interaction [Fujimura 2009, PMID 19788910]
Interacts with: DVL1 [PMID 15937478, 17030191, 19788910]